Target: CDH26
Organism: Homo sapiens
Identifier: Q8IXH8
Protein name: Cadherin-like protein 26

Regulation collected from pathway and interaction resources:
1. AR (Androgen receptor) regulates transcription of CDH26 [HTRIdb; PMID 20610535]

Intercellular roles and location: adhesion, cell adhesion, cell surface, intracellular, plasma membrane, plasma membrane transmembrane, transmembrane